Proposed mechanism and calculations
Catalytic photoinduced deoxygenation via B(C6F5)3-enabled oxygen atom transfer for aromatic C–H amination of alkylarenes. Zhentao Pan, et al. Nat Commun. 2025;16(NA). PMC12749053, F3

a Proposed mechanism. b Gibbs free energy profile for possible pathway

Automatic matches of the figure's words to Homo sapiens gene names (unchecked): PC, OAT, SET
